# DDR2
Organism: Homo sapiens
Identifier: Q16832
Protein name: Discoidin domain-containing receptor 2

Regulation collected from pathway and interaction resources:
1. COL1A1 (Collagen alpha-1(I) chain) activates DDR2 [CellTalkDB, EMBRACE, Fantom5, HINT, HPMR, HPRD, ICELLNET, Ramilowski2015, SIGNOR, Wang, connectomeDB2020, iTALK; PMID 12611880, 9659899, 16884738, 16626936, 9659900, 97, 17318226]
2. SRC (Proto-oncogene tyrosine-protein kinase Src) activates DDR2 [HPRD, Kinexus, PhosphoPoint, PhosphoSite, REACH, RLIMS-P, SIGNOR, SPIKE, Sparser, dbPTM, iPTMnet, phosphoELM; PMID 11884411, 16186108, 28270508, 29701112, 18083107]
3. COL3A1 (Collagen alpha-1(III) chain) acts on DDR2 [CellTalkDB, Cellinker, EMBRACE, Fantom5, HPRD, ICELLNET, Ramilowski2015, connectomeDB2020, iTALK; PMID 9659899, 9659900, 16626936]
4. DDR2 (Discoidin domain-containing receptor 2) acts on DDR2 [HINT, dbPTM, iPTMnet; PMID 17721511, 30452219, 18083107]
5. COL1A2 (Collagen alpha-2(I) chain) acts on DDR2 [Cellinker, ICELLNET; PMID 9659900, 16626936]
6. COL21A1 (Collagen alpha-1(XXI) chain) activates DDR2 [SIGNOR; PMID 17318226]
7. COL2A1 (Collagen alpha-1(II) chain) acts on DDR2 [Cellinker; PMID 9659900]
8. COL4A1 (Collagen alpha-1(IV) chain) acts on DDR2 [Cellinker; PMID 9659900]
9. COL4A2 (Collagen alpha-2(IV) chain) acts on DDR2 [Cellinker; PMID 9659900]
10. COL4A3 (Collagen alpha-3(IV) chain) acts on DDR2 [Cellinker; PMID 9659900]
11. COL4A4 (Collagen alpha-4(IV) chain) acts on DDR2 [Cellinker; PMID 9659900]
12. COL4A5 (Collagen alpha-5(IV) chain) acts on DDR2 [Cellinker; PMID 9659900]
13. COL4A6 (Collagen alpha-6(IV) chain) acts on DDR2 [Cellinker; PMID 9659900]
14. COL5A1 (Collagen alpha-1(V) chain) acts on DDR2 [Cellinker; PMID 9659900]
15. COL5A2 (Collagen alpha-2(V) chain) acts on DDR2 [Cellinker; PMID 9659900]
16. COL5A3 (Collagen alpha-3(V) chain) acts on DDR2 [Cellinker; PMID 9659900]
17. AR (Androgen receptor) regulates transcription of DDR2 [HTRIdb; PMID 20610535]
18. ATF4 (Cyclic AMP-dependent transcription factor ATF-4) induces transcription of DDR2 [ExTRI, GEREDB, HOCOMOCO, JASPAR, ReMap, TRRUST, DoRothEA confidence A; PMID 20564243]
19. E2F4 (Transcription factor E2F4) regulates transcription of DDR2 [HTRIdb; PMID 17531812]
20. MYC (Myc proto-oncogene protein) induces transcription of DDR2 [ExTRI, NTNU.Curated; PMID 18664364]
21. TRIM28 (Transcription intermediary factor 1-beta) regulates transcription of DDR2 [PAZAR; PMID 17542650]
22. Small molecules without a cited paper, each acts on DDR2: 11167602, 176870, 3062316, 644241 [CancerDrugsDB]
23. Phosphorylation at Tyr471 by SRC [KEA, PhosphoSite, phosphoELM; PMID 11884411]
24. Phosphorylation at Tyr736 by SRC [HPRD, KEA, PhosphoSite, SIGNOR, dbPTM, phosphoELM; PMID 16186108, 18083107]
25. Phosphorylation at Tyr740 by SRC [HPRD, KEA, PhosphoSite, REACH, RLIMS-P, SIGNOR, Sparser, dbPTM, phosphoELM; PMID 16186108, 28270508, 29701112, 18083107]
26. Phosphorylation at Tyr741 by SRC [HPRD, KEA, PhosphoSite, SIGNOR, dbPTM, phosphoELM; PMID 16186108]
27. Binding partners, no direction known: COL11A2 [DOMINO, Lit-BM-17, SPIKE; PMID 17703188]; HSP90AB1 [IntAct, Lit-BM-17; PMID 22939624]

Intercellular roles and location: adhesion, cell adhesion, cell surface, extracellular, intracellular, matrix adhesion, plasma membrane, plasma membrane transmembrane, receptor, transmembrane, transmembrane predicted
SignaLink pathways: Receptor tyrosine kinase